Drug: Anumigilimab (USAN/INN)
KEGG drug D12731

[Properties]
* Formula: C6390H9862N9854O1688S44
* Exact mass: 253011.6487
* Mol weight: 253129.89
* Type: Peptide Monoclonal antibody
* Sequence: (Heavy chain) EVQLLESGGG LVQPGGSLRL SCAASGFTFS LYWMGWVRQA PGKGLEWVSS ISSSGGVTPY ADSVKGRFTI SRDNSKNTLY LQMNSLRAED TAVYYCAKLG ELGWFDPWGQ GTLVTVSSAS TKGPSVFPLA PCSRSTSEST AALGCLVKDY FPEPVTVSWN SGALTSGVHT FPAVLQSSGL YSLSSVVTVP SSSLGTKTYT CNVDHKPSNT KVDKRVESKY GPPCPPCPAP EFLGGPSVFL FPPKPKDTLM ISRTPEVTCV VVDVSQEDPE VQFNWYVDGV EVHNAKTKPR EEQFNSTYRV VSVLTVLHQD WLNGKEYKCK VSNKGLPSSI EKTISKAKGQ PREPQVYTLP PSQEEMTKNQ VSLTCLVKGF YPSDIAVEWE SNGQPENNYK TTPPVLDSDG SFFLYSRLTV DKSRWQEGNV FSCSVMHEAL HNHYTQKSLS LSLGK (Light chain) DIQMTQSPSS LSASVGDRVT ITCRASQGIS SYLNWYQQKP GKAPKLLIYY ASNLQNGVPS RFSGSGSGTD FTLTISSLQP EDFATYYCQQ SYSTPLTFGG GTKVEIKRTV AAPSVFIFPP SDEQLKSGTA SVVCLLNNFY PREAKVQWKV DNALQSGNSQ ESVTEQDSKD STYSLSSTLT LSKADYEKHK VYACEVTHQG LSSPVTKSFN RGEC (Disulfide bridge: H22-H96, H132-L214, H145-H201, H224-H'224, H227-H'227, H259-H319, h365-H423, H'22-H'96, H'132-L'214, H'145-H'201, H'259-H'319, H'365-H'423, L23-L88, L134-L194, L'23-L'88, L'134-L'194)

[Efficacy]
* Anti-inflammatory

[Targets]
* CSF3R (GCSFR, CD114)

[Pathways of the targets]
* Cytokine-cytokine receptor interaction (hsa04060)
* PI3K-Akt signaling pathway (hsa04151)
* JAK-STAT signaling pathway (hsa04630)

[Classification]
* Target-based classification of drugs > Signaling molecules and receptors > Cytokine receptors > CSF and other factor receptors > CSF3R (GCSFR, CD114)

[Comment]
* Treatment of Hidradenitis suppurativa

[Cross-references]
* CAS: 2416593-08-1
* PubChem: 497621144
